Transcription factor: VHL (von Hippel-Lindau tumor suppressor)
Species: Homo sapiens
Database: TRRUST v2
Content: regulatory links found by sentence-based text mining and checked by hand

Activated targets (5):
- AR (androgen receptor): PMID 23961993
- CDKN1B (cyclin dependent kinase inhibitor 1B): PMID 10778984
- CDKN1C (cyclin dependent kinase inhibitor 1C): PMID 15824735
- DAB2 (DAB adaptor protein 2): PMID 15824735
- SPARC (secreted protein acidic and cysteine rich): PMID 15824735

Repressed targets (6):
- CXCR4 (C-X-C motif chemokine receptor 4): PMID 13679920
- HIF1A (hypoxia inducible factor 1 subunit alpha): PMID 11987242, 11727931, 19238077
- TFRC (transferrin receptor): PMID 15985433
- IGF1R (insulin like growth factor 1 receptor): PMID 17486080, 19509240
- NMU (neuromedin U): PMID 21791076
- ANGPT2 (angiopoietin 2): PMID 12434420

Targets reported both ways (1):
- VEGFA (vascular endothelial growth factor A): PMID 10804089, 7533661, 8625303, 10581162, 12539169, 12912922, 8855222, 9370235, 10189987, 19801654, 9572397, 9689663

Targets, direction not stated (8):
- BHLHE40 (basic helix-loop-helix family member e40): PMID 11278694
- CA12 (carbonic anhydrase 12): PMID 9770531
- CA9 (carbonic anhydrase 9): PMID 15754010
- CCND1 (cyclin D1): PMID 19238077
- COL4A2 (collagen type IV alpha 2 chain): PMID 17700531
- KLF10 (KLF transcription factor 10): PMID 18359287
- TCF4 (transcription factor 4): PMID 16407833
- TP53 (tumor protein p53): PMID 22071692
